Kinetic measurements of one enzymatic reaction
Bos taurus: enoyl-CoA hydratase (EC 4.2.1.17), ECHS1 (Q58DM8). Source: Enoyl coenzyme A hydratase (crotonase). Catalytic properties of crotonase and its possible regulatory role in fatty acid oxidation (PMID 5057465).
  - reverse direction; rate law Michaelis-Menten; pH 7.5, 25 °C; concentration(trans-Hexadec-2-enoyl-CoA) 0 to 0.0008 M, Km(trans-Hexadec-2-enoyl-CoA) 0.0005 M, Vmax 38.33 mol s^-1 mol^-1, concentration(unknown compound) 2e-06 to 2e-05 mg/ml

Reaction: (S)-3-Hydroxyhexadecanoyl-CoA <-> H2O + trans-Hexadec-2-enoyl-CoA (SABIO-RK)